PhoL, Short-chain dehydrogenases/reductase (MITE MITE0000157; uniprot UPI00205DA260, genpept UPG58741.1)

Previously referenced retired MIBiG ID BGC0003093.

Reaction 1: reduction. PhoL is responsible for reduction of monodictyphenone towards the biosynthesis of phomoxanthone A
  Cc1cc(O)c(C(=O)c2c(O)cccc2O)c(C(=O)O)c1 => Cc1cc(O)c(C(=O)c2c(O)cccc2O)c(CO)c1 [intermediate]
  reaction SMARTS: [#6:1]-[c:2]1[c:5][c:8](-[#8:4])[c:15](-[#6:18](=[O:14])-[c:19]2[c:16](-[#8:10])[c:11][c:7][c:12][c:17]2-[#8:22])[c:9]([c:6]1)-[#6:13](-[#8:20])=[O:21]>>[#6:1]-[c:2]1[c:5][c:8](-[#8:4])[c:15](-[#6:18](=[O:14])-[c:19]2[c:16](-[#8:10])[c:11][c:7][c:12][c:17]2-[#8:22])[c:9](-[#6:13]-[#8:20])[c:6]1
  evidence: Heterologous expression; doi:10.1021/acs.orglett.2c01050

References: doi:10.1021/acs.orglett.2c01050